A KEGG ortholog group

Functional classification
* KEGG Orthology (KO) > Brite Hierarchies > Protein families: metabolism > Protein phosphatases and associated proteins
* Protein phosphatases and associated proteins > Protein serine/threonine phosphatases > Phosphoprotein phosphatases (PPPs) > Protein phosphatase-1 > PP1-interacting proteins (PIPs)

The ortholog described above: protein phosphatase 1 regulatory inhibitor subunit 16B
KEGG ortholog K17459
Symbol: PPP1R16B, TIMAP

Genes in model organisms
* Homo sapiens (human): PPP1R16B
* Mus musculus (house mouse): Ppp1r16b
* Rattus norvegicus (rat): Ppp1r16b
* Danio rerio (zebrafish): ppp1r16b

References
* Cao W et al. TIMAP, a novel CAAX box protein regulated by TGF-beta1 and expressed in endothelial cells. Am J Physiol Cell Physiol 283:C327-37 (2002) PMID:12055102
* Kim K et al. The protein phosphatase-1 targeting subunit TIMAP regulates LAMR1 phosphorylation. Biochem Biophys Res Commun 338:1327-34 (2005) PMID:16263087
